Heme oxygenase-1 and carbon monoxide in the heart: The balancing act between danger signaling and pro-survival
Heme oxygenase-1 and carbon monoxide in the heart: The balancing act between danger signaling and pro-survival. Leo E. Otterbein, et al. Circ Res. ;118(12):1940-1959. PMC4905590, F1

Heme, either derived from intracellular sources, such as hemoproteins and mitochondria, or from damaged tissues and red blood cell hemolysis (extracellular sources) is utilized by heme oxygenase enzymes (HO-1 and HO-2) to generate carbon monoxide (CO), biliverdin and iron. Biliverdin is converted to bilirubin by biliverdin reductase (BVR), while iron is stored in the ferritin protein. Although heme oxygenase enzymes were initially localized in the endoplasmic reticulum, recent reports suggest that HO-1 can be found under certain conditions in other cellular compartments such as the nucleus.
